MNXR131499: acyl phosphate:glycerol-3-phosphate acyltransferase

Reaction: hexadecanoyl phosphate + glycerol 1-phosphate = 1-hexadecanoyl-sn-glycero-3-phosphate + phosphate
Mass and charge balanced.
Compounds:
- hexadecanoyl phosphate (MNXM159186; chebi:138436), C16H31O5P, charge -2, SMILES CCCCCCCCCCCCCCCC(=O)OP(=O)([O-])[O-]
- glycerol 1-phosphate (MNXM727061; chebi:231935), C3H7O6P, charge -2, SMILES O=P([O-])([O-])OCC(O)CO
- 1-hexadecanoyl-sn-glycero-3-phosphate (MNXM732965; chebi:57518), C19H37O7P, charge -2, SMILES CCCCCCCCCCCCCCCC(=O)OC[C@@H](O)COP(=O)([O-])[O-]
- phosphate (MNXM9; chebi:43474), HO4P, charge -2, SMILES [H]OP(=O)([O-])[O-]
EC numbers: 2.3.1.275 (acyl phosphate:glycerol-3-phosphate acyltransferase)

The same reaction in each source database:
- SABIO-RK 12767: Glycerol 3-phosphate + Palmitoylphosphate = Phosphate + 1-Palmitoylglycerol 3-phosphate
